CLCC1
Organism: Homo sapiens
Identifier: Q96S66
Protein name: Chloride channel CLIC-like protein 1

Regulation collected from pathway and interaction resources:
- FOXP3 (Forkhead box protein P3) regulates transcription of CLCC1 [HTRIdb; PMID 20554955]

Intercellular roles and location: intracellular, transmembrane